Organism: Mammalia
Source: CORUM 5.0

Subunits:
1. EGFR
2. INPPL1
3. SHC1

Complex: Egfr-INPPL1-Shc1 complex